Pathway: dimethylallyl diphosphate biosynthesis
Organism: Acinetobacter baumannii (strain AYE)

Class: Isoprenoid biosynthesis

Sub-pathway: dimethylallyl diphosphate from (2E)-4-hydroxy-3-methylbutenyl diphosphate
Step 1 of 1: 4-hydroxy-3-methylbut-2-enyl diphosphate reductase, gene ispH (ABAYE0313), UniProt B0V8K4, EC 1.17.7.4
  isopentenyl diphosphate + 2 oxidized [2Fe-2S]-[ferredoxin] + H2O = (2E)-4-hydroxy-3-methylbut-2-enyl diphosphate + 2 reduced [2Fe-2S]-[ferredoxin] + 2 H(+) [RHEA:24488]
  dimethylallyl diphosphate + 2 oxidized [2Fe-2S]-[ferredoxin] + H2O = (2E)-4-hydroxy-3-methylbut-2-enyl diphosphate + 2 reduced [2Fe-2S]-[ferredoxin] + 2 H(+) [RHEA:24825]
  Cofactors: [4Fe-4S] cluster
  Evidence for the pathway: by sequence model
